OptFlux repository model iBT721: Vitamins  Cofactor Biosynthesis
Organism: Lactiplantibacillus plantarum WCFS1
8 reactions and 5 genes.

- 7 8 Dihydrofolate + NADP+ <=> Folate + Nicotinamide adenine dinucleotide phosphate reduced in the cytosol. dihydrofolate reductase (EC 1.5.1.3), no gene assigned.
- Folate [extra_organism] + H [extra_organism] <=> Folate [cytosol] + H [cytosol]. folate transport via proton simport, no gene assigned.
- 2 Dehydropantoate + H + Nicotinamide adenine dinucleotide phosphate reduced => NADP+ + R Pantoate in the cytosol. 2 dehydropantoate 2 reductase (EC 1.1.1.169), encoded by lp_2532 or lp_2788.
- Glyceraldehyde 3 phosphate + H + Pyruvate => CO2 + 1 deoxy D xylulose 5 phosphate in the cytosol. 1 deoxy D xylulose 5 phosphate synthase (EC 2.2.1.7), encoded by lp_2610.
- 5 10 Methylenetetrahydrofolate + NADP+ <=> 5 10 Methenyltetrahydrofolate + Nicotinamide adenine dinucleotide phosphate reduced in the cytosol. methylenetetrahydrofolate dehydrogenase NADP (EC 1.5.1.5), encoded by lp_1599.
- H2O + 5 10 Methenyltetrahydrofolate <=> 10 Formyltetrahydrofolate + H in the cytosol. methenyltetrahydrofolate cyclohydrolase (EC 3.5.4.9), encoded by lp_1599.
- ATP + H + Pantetheine 4 phosphate <=> Dephospho CoA + Diphosphate in the cytosol. pantetheine phosphate adenylyltransferase (EC 2.7.7.3), encoded by lp_2133.
- ATP [cytosol] + H2O [cytosol] + Thiamin [extra_organism] => ADP [cytosol] + H [cytosol] + Phosphate [cytosol] + Thiamin [cytosol]. thiamine transport via ABC system, no gene assigned.